# (S)-3-hydroxybutanoyl-CoA 3-epimerase
KEGG reaction R03276

## Equation
(S)-3-Hydroxybutanoyl-CoA <=> (R)-3-Hydroxybutanoyl-CoA

## Compounds
- (S)-3-Hydroxybutanoyl-CoA (C01144, C25H42N7O18P3S)
- (R)-3-Hydroxybutanoyl-CoA (C03561, C25H42N7O18P3S)

## Substrate-product pairs
- (S)-3-Hydroxybutanoyl-CoA / (R)-3-Hydroxybutanoyl-CoA (RC00896)

## Pathways
- Fatty acid degradation (map00071)
- Butanoate metabolism (map00650)
- Metabolic pathways (map01100)

## Enzymes
- 3-hydroxybutyryl-CoA epimerase (EC 5.1.2.3)

## Orthologs
- 3-hydroxyacyl-CoA dehydrogenase / enoyl-CoA hydratase / 3-hydroxybutyryl-CoA epimerase (fadJ, K01782): E. coli fadJ
- 3-hydroxyacyl-CoA dehydrogenase / enoyl-CoA hydratase / 3-hydroxybutyryl-CoA epimerase / enoyl-CoA isomerase (fadB, K01825): E. coli fadB

## Cross-references
- RHEA: 21763
